Pathway: L-sorbose degradation
Organism: Candida albicans (strain SC5314 / ATCC MYA-2876) (Yeast)

Class: Carbohydrate degradation

Member: Sorbose reductase SOU1, gene SOU1 (CAALFM_C406390WA), UniProt P87219, EC 1.1.1.289
  D-sorbitol + NADP(+) = keto-L-sorbose + NADPH + H(+) [RHEA:14609] PMID:16134116
  Function: Catalyzes the NADP dependent reduction of L-sorbose to D-glucitol. Can also convert fructose to mannitol, but less efficiently.
